ERMARD (Homo sapiens): relations recorded in Comparative Toxicogenomics Database
Gene-to-gene relations here were derived automatically, often by joining two papers through a shared chemical. They need not mean that one gene acts on the other.

ERMARD has its expression controlled by INS [PMID 28628672].
ERMARD is affected by (-)-epigallocatechin 3-gallate [PMID 22079256]; 3-isobutyl-1-methyl-7H-xanthine [PMID 28628672]; Resveratrol [PMID 23557933]; bisphenol F [PMID 28628672]; dexamethasone [PMID 28628672]; indometacin [PMID 28628672]; potassium chromate [PMID 22079256]; sunitinib [PMID 31533062]; valproic acid [PMID 25979313, 29154799].